RPS8: pathway-derived functional interactions
Reactome functional interaction network. Organism: Homo sapiens.

- RPS8 acts on [activation] BMS1, DCAF13, DDX47, DDX49, DDX52, DHX37, EMG1, FBL, IMP3, IMP4, KRR1, MPHOSPH10, NOC4L, NOL6, NOP14, NOP56, NOP58, PDCD11, PWP2, RCL1, RRP36, RRP7A, RRP9, SNU13, TBL3, UTP11, UTP14A, UTP18, UTP20, UTP25, UTP3, UTP6, WDR3, WDR36, WDR46.
- RPS8 acts on [catalysis, same complex, shared input] EEF1A1, EIF2S1, EIF2S2, EIF2S3.
- RPS8 acts on and is acted on by [catalysis, same complex, same reaction, shared input] RPS11, RPS13, RPS14, RPS15A, RPS16, RPS2, RPS23, RPS24, RPS27, RPS28, RPS3A, RPS5, RPS6, RPS7, RPS9.
- RPS8 acts on and is acted on by [catalysis, same complex, shared input] FAU, RPL10, RPL10A, RPL11, RPL12, RPL13, RPL13A, RPL14, RPL15, RPL17, RPL18, RPL18A, RPL19, RPL21, RPL22, RPL23, RPL23A, RPL24, RPL26, RPL27, RPL27A, RPL28, RPL29, RPL3, RPL30, RPL31, RPL32, RPL34, RPL35, RPL35A, RPL36, RPL36A, RPL37, RPL37A, RPL38, RPL39, RPL4, RPL41, RPL5, RPL6, RPL7, RPL7A, RPL8, RPL9, RPLP0, RPLP1, RPLP2, RPS10, RPS12, RPS15, RPS17, RPS18, RPS19, RPS20, RPS21, RPS25, RPS26, RPS27A, RPS29, RPS3, RPS4X, RPS4Y1, RPSA, UBA52.
- RPS8 is acted on by [activation, same complex, shared input] CSNK1D, CSNK1E.
- RPS8 is acted on by [activation, shared input] EIF5.
- RPS8 is acted on by [activation] BUD23, DNAJC3, GRSF1.
- RPS8 is acted on by [catalysis, same complex, shared input] NOB1, SECISBP2.
- RPS8 is acted on by [catalysis] SEC11A, SEC11C, SPCS1, SPCS2, SPCS3.
- RPS8 is functionally linked, without direction, to [same complex, shared input] CASC3, DDOST, EEFSEC, EIF1AX, EIF3A, EIF3B, EIF3C, EIF3D, EIF3E, EIF3F, EIF3G, EIF3H, EIF3I, EIF3J, EIF3K, EIF3L, EIF3M, EIF4A1, EIF4A2, EIF4A3, EIF4B, EIF4E, EIF4G1, EIF4H, EIF5B, ETF1, GSPT1, GSPT2, IMPACT, MAGOH, MAGOHB, NCBP1, NCBP2, PABPC1, PPP2CA, PPP2R1A, PPP2R2A, RBM8A, RNPS1, RPN1, RPN2, SEC61B, SEC61G, SMG1, SMG5, SMG6, SMG7, SMG8, SMG9, SRP14, SRP19, SRP54, SRP68, SRP72, SRP9, SRPRA, SRPRB, SSR1, SSR2, SSR3, SSR4, TRAM1, UPF1, UPF2, UPF3A, UPF3B.
- RPS8 is functionally linked, without direction, to [same complex] BYSL, EIF2AK4, GCN1, LTV1, PNO1, RIOK1, RIOK2, RPP14, RPP21, RPP25, RPP30, RPP38, RPP40, TSR1.
- RPS8 is functionally linked, without direction, to [same reaction] FCF1, FTSJ3, HEATR1, NIP7, NOL11, RPS27L, UTP15, UTP4, WDR43, WDR75.
- RPS8 is functionally linked, without direction, to [shared input] DCP1A, EEF2, PNRC2, RIOK3.